# AgaR regulon

Organism: Vibrio vulnificus CMCP6
Source: RegPrecise 3
Regulator type: Transcription factor
Regulation mode: repressor
Size: 9 genes in 1 operons
Method: comparative genomics reconstruction; positions are relative to the first gene's start codon

Regulated operons:
Operon agaR-agaZ-agaS-agaV-agaW-agaE-agaF-agaA-agaY
  Sites: GAAAGG-(16)-CGAAAG at -144 (score 7.4); GAAAGC-(14)-TGAAAG at -47 (score 7)
  agaR (VV21025): Transcriptional repressor of N-acetylgalactosamine utilization, DeoR family
  agaZ (VV21024): Tagatose-6-phosphate kinase (EC 2.7.1.144)
  agaS (VV21023): Galactosamine-6-phosphate isomerase (EC 5.3.1.-)
  agaV (VV21022): PTS system, N-acetylgalactosamine-specific IIB component (EC 2.7.1.69)
  agaW (VV21021): PTS system, N-acetylgalactosamine-specific IIC component (EC 2.7.1.69)
  agaE (VV21020): PTS system, N-acetylgalactosamine-specific IID component (EC 2.7.1.69)
  agaF (VV21019): PTS system, N-acetylgalactosamine- and galactosamine-specific IIA component (EC 2.7.1.69)
  agaA (VV21018): N-acetylgalactosamine-6-phosphate deacetylase (EC 3.5.1.25)
  agaY (VV21017): Tagatose-1,6-bisphosphate aldolase AgaY (EC 4.1.2.-)

Biological process: N-acetylgalactosamine utilization
Effector: N-acetylgalactosamine-6-phosphate; Galactosamine-6-phosphate
Regulator family: DeoR
Regulator locus tag: VV21025
Regulog: AgaR - Vibrionales
